TPP regulon
Ruminococcus gnavus ATCC 29149, RegPrecise 3

Biological process: Thiamine biosynthesis
Effector: Thiamine pyrophosphate
Regulator family: RF00059
Regulog: TPP - Clostridia-3
Regulator type: RNA regulatory element
Size: 6 genes in 3 operons
Method: comparative genomics reconstruction; positions are relative to the first gene's start codon

Regulated operons:
Operon thiT
  Element: TTGATAACAAGGGGA... at -154 (score 61.5)
  thiT (RUMGNA_01568): Substrate-specific component ThiT of thiamin ECF transporter
Operon thiC
  Element: AGAAACAAAAAAGGG... at -194 (score 50.3)
  thiC (RUMGNA_03567): Thiamin biosynthesis protein ThiC
Operon thiM-thiE-PF00702-thiD
  Element: AAATAAAAAACAAGG... at -201 (score 47.6)
  thiM (RUMGNA_01198): Hydroxyethylthiazole kinase (EC 2.7.1.50)
  thiE (RUMGNA_01197): Thiamin-phosphate pyrophosphorylase (EC 2.5.1.3)
  PF00702 (RUMGNA_01196): Haloacid dehalogenase-like hydrolase
  thiD (RUMGNA_01195): Phosphomethylpyrimidine kinase (EC 2.7.4.7)
